Ortholog: N-acetylaspartylglutamate/N-acetylaspartylglutamylglutamate synthase
KEGG ortholog K18311
Symbol: RIMKLA, NAAGS-II
EC: 6.3.2.41, 6.3.2.42

## Reactions catalysed
* ATP + N-Acetyl-L-aspartate + L-Glutamate <=> ADP + Orthophosphate + N-Acetylaspartylglutamate (R10678)
* 2 ATP + N-Acetyl-L-aspartate + 2 L-Glutamate <=> 2 ADP + 2 Orthophosphate + N-Acetylaspartylglutamylglutamate (R10679)
* ATP + N-Acetylaspartylglutamate + L-Glutamate <=> ADP + Orthophosphate + N-Acetylaspartylglutamylglutamate (R10693)

## Pathways
* Alanine, aspartate and glutamate metabolism (map00250)
* Metabolic pathways (map01100)

## Functional classification
* Enzymes > 6. Ligases > 6.3  Forming carbon-nitrogen bonds > 6.3.2  Acid-D-amino-acid ligases (peptide synthases) > 6.3.2.41  N-acetylaspartylglutamate synthase
* Enzymes > 6. Ligases > 6.3  Forming carbon-nitrogen bonds > 6.3.2  Acid-D-amino-acid ligases (peptide synthases) > 6.3.2.42  N-acetylaspartylglutamylglutamate synthase

## Genes in model organisms
* Homo sapiens (human): RIMKLA
* Mus musculus (house mouse): Rimkla
* Rattus norvegicus (rat): Rimkla

## References
* Lodder-Gadaczek J et al. N-acetylaspartylglutamate synthetase II synthesizes N-acetylaspartylglutamylglutamate. J Biol Chem 286:16693-706 (2011) doi:10.1074/jbc.M111.230136
